Phospholipase C gamma signaling ( CD4 T cell receptor signaling (JNK cascade) )
Source: INOH, through Pathway Commons. Organism: Homo sapiens.
Genes (8): ITPR1, ITPR3, PLCB1, PLCB2, PLCB3, PLCB4, PLCG1, PLCG2
Small molecules (5): 1-phosphatidyl-1D-myo-inositol 4,5-bisphosphate; 1D-myo-inositol 1,4,5-trisphosphate; Ca ++; calcium(II); diglyceride
These relations were computed from reaction records, so a cited paper may support only one of the underlying steps. Where INOH names a whole class, such as kinases, every member is listed, tested or not.

Relations between its molecules:
- 1D-myo-inositol 1,4,5-trisphosphate affects ITPR1 [PMID 13678960, 15343367, 33408296]; ITPR3 [PMID 13678960, 15343367].
- 1-phosphatidyl-1D-myo-inositol 4,5-bisphosphate is consumed under control of PLCB1 [PMID 11672421, 11752597, 15219998, 15343367, 17376402]; PLCB2 [PMID 1644792, 11672421, 11752597, 15219998, 15343367, 17376402]; PLCB3, PLCB4 [PMID 1644792, 2167438, 7607669, 7612006, 7633416, 7789993 and 21 more]; PLCG1 [PMID 1644792, 2167438, 7486687, 7607669, 7612006, 7633416 and 27 more]; PLCG2 [PMID 1644792, 2167438, 7607669, 7612006, 7633416, 7789993 and 26 more].
- 1-phosphatidyl-1D-myo-inositol 4,5-bisphosphate is used to produce 1D-myo-inositol 1,4,5-trisphosphate [PMID 7486687, 10579907, 11399424, 11672421, 11752597, 13678960 and 5 more]; diglyceride [PMID 1644792, 2167438, 7486687, 7607669, 7612006, 7633416 and 28 more].
- Each of PLCB1, PLCB2 controls production of 1D-myo-inositol 1,4,5-trisphosphate [PMID 1319997, 1328213, 1708307, 2558572, 3144974, 7683662 and 35 more]; diglyceride [PMID 7612269, 8034732, 11048639, 11118617, 11395409, 11672421 and 4 more].
- PLCB3 controls production of 1D-myo-inositol 1,4,5-trisphosphate [PMID 1319997, 1328213, 1708307, 2558572, 3144974, 7683662 and 35 more]; diglyceride [PMID 1644792, 2167438, 7607669, 7612006, 7612269, 7633416 and 25 more].
- PLCB4 controls production of 1D-myo-inositol 1,4,5-trisphosphate [PMID 11672421, 11752597, 15219998, 15343367, 17376402]; diglyceride [PMID 1644792, 2167438, 7607669, 7612006, 7612269, 7633416 and 25 more].
- PLCG1 controls production of 1D-myo-inositol 1,4,5-trisphosphate [PMID 1319997, 1708307, 2558572, 3144974, 7486687, 8050374 and 34 more]; diglyceride [PMID 1644792, 2167438, 7486687, 7607669, 7612006, 7612269 and 31 more].
- PLCG2 controls production of 1D-myo-inositol 1,4,5-trisphosphate [PMID 1319997, 1708307, 2558572, 3144974, 8125934, 8316840 and 28 more]; diglyceride [PMID 1334462, 1644792, 2167438, 2196173, 7607669, 7612006 and 31 more].
- Each of ITPR1, ITPR3 controls transport of the chemical Ca ++, calcium(II) [PMID 11672421, 11752597, 12461567, 13678960, 15343367].
- Found in complexes with one another: ITPR1, ITPR3 [PMID 15343367].